pglyrp5 (ZFIN:ZDB-GENE-050419-71)
Organism: Danio rerio
Type: Gene Ontology causal activity model

Annotated activities:
- pglyrp5 has N-acetylmuramoyl-L-alanine amidase activity [direct assay: PMID 17892854]
- pglyrp5 acts causally upstream of or within defense response to bacterium [mutant phenotype: PMID 17892854]